Target: ANP32E
Organism: Homo sapiens
Identifier: Q9BTT0
Protein name: Acidic leucine-rich nuclear phosphoprotein 32 family member E

Regulation collected from pathway and interaction resources:
MYC (Myc proto-oncogene protein) regulates transcription of ANP32E [HTRIdb; PMID 18414489]

Intercellular roles and location: intracellular